# Endoplasmic reticulum membrane complex, EMC8 variant
Type: complex
Organism: Homo sapiens
Identifier: SIGNOR-C567
Members: MMGT1, EMC1, EMC6, EMC2, EMC8, EMC10, EMC7, EMC3, EMC4

Targets:
1. Endoplasmic reticulum membrane complex, EMC8 variant (complex) up-regulates Protein_insertion_into_membrane (phenotype) (indirect). PMID 32439656